Abhd4 ((Lyso)-N-acylphosphatidylethanolamine lipase, Q8VD66), Mus musculus
============================================================

Lipid metabolism enzyme curated in SwissLipids (SLP:000001119). Curated reactions: 10.

- H2O + 1-(9Z-octadecenoyl)-sn-glycero-3-phospho-(N-hexadecanoyl)-ethanolamine => (9Z)-octadecenoate + N-hexadecanoyl-sn-glycero-3-phosphoethanolamine + H+ [RHEA:45385]
- 1-(9Z-octadecenoyl)-sn-glycero-3-phospho-(N-octadecanoyl)-ethanolamine + H2O => H+ + N-octadecanoyl-sn-glycero-3-phospho-ethanolamine + (9Z)-octadecenoate [RHEA:45389]
- H2O + 1-(9Z-octadecenoyl)-sn-glycero-3-phospho-(N-eicosanoyl)-ethanolamine => (9Z)-octadecenoate + N-eicosanoyl-sn-glycero-3-phosphoethanolamine + H+ [RHEA:45393]
- 1-(9Z-octadecenoyl)-sn-glycero-3-phospho-(N-(9Z-octadecenoyl))-ethanolamine + H2O => N-(9Z-octadecenoyl)-sn-glycero-3-phosphoethanolamine + H+ + (9Z)-octadecenoate [RHEA:45397]
- 1-(9Z-octadecenoyl)-sn-glycero-3-phospho-(N-(5Z,8Z,11Z,14Z-eicosatetraenoyl))-ethanolamine + H2O => (9Z)-octadecenoate + N-(5Z,8Z,11Z,14Z-eicosatetraenoyl)-sn-glycero-3-phosphoethanolamine + H+ [RHEA:45401]
- H2O + 1,2-di(9Z-octadecenoyl)-sn-glycero-3-phospho-(N-hexadecanoyl)-ethanolamine => H+ + 1-(9Z-octadecenoyl)-sn-glycero-3-phospho-(N-hexadecanoyl)-ethanolamine + (9Z)-octadecenoate [RHEA:45425]
- 1 H2O + 1 1-octadecanoyl-2-(9Z-octadecenoyl)-sn-glycero-3-phospho-(N-hexadecanoyl)-serine => 1 H+ + 1 1-octadecanoyl-2-hydroxy-sn-glycero-3-phospho-(N-hexadecanoyl)-serine + 1 (9Z)-octadecenoate [RHEA:55237]
- 1 1-O-(1Z-octadecenoyl)-2-(9Z-octadecenoyl)-sn-glycero-3-phospho-(N-hexadecanoyl)-ethanolamine + 1 H2O => 1 (9Z)-octadecenoate + 1 H+ + 1 1-O-(1Z-octadecenyl)-sn-glycero-3-phospho-(N-hexadecanoyl)-ethanolamine [RHEA:55241]
- 1 N-acyl-1-acyl-sn-glycero-3-phosphoethanolamine + 1 H2O => 1 N-acyl-sn-glycero-3-phosphoethanolamines + 1 H+ + 1 Fatty acids [RHEA:45421]
- 1 N-acyl-1,2-diacyl-sn-glycero-3-phosphoethanolamine + 1 H2O => 1 H+ + 1 N-acyl-1-acyl-sn-glycero-3-phosphoethanolamine + 1 Fatty acids [RHEA:45461]